Mir429 (MGI:MGI:3619402)
GO-CAM causal activity model. Organism: Mus musculus.

Annotated activities:
- Mir429 acts causally upstream of or within cellular response to amino acid stimulus (occurs in liver) [PMID 20548288]
- Mir429 acts causally upstream of or within olfactory bulb interneuron differentiation [PMID 18184563]
- Mir429 acts causally upstream of or within sensory perception of sound [PMID 23646144]